CHGB: innate immunity interactions
Curated in InnateDB. Organism: Homo sapiens.

- APP interacts with CHGB (physical association). protein array, PMID 21832049